Reaction: 3-(3,4-dihydroxyphenyl)pyruvate + L-phenylalanine = L-dopa + 3-phenylpyruvate
Mass and charge balanced.
Compounds:
- 3-(3,4-dihydroxyphenyl)pyruvate (MNXM1887; chebi:29055), C9H7O5, charge -1, SMILES O=C([O-])C(=O)CC1=CC(O)=C(O)C=C1
- L-phenylalanine (MNXM741664; chebi:58095), C9H11NO2, charge 0, SMILES [NH3+][C@@H](CC1=CC=CC=C1)C(=O)[O-]
- L-dopa (MNXM279; chebi:57504), C9H11NO4, charge 0, SMILES [NH3+][C@@H](CC1=CC=C(O)C(O)=C1)C(=O)[O-]
- 3-phenylpyruvate (MNXM730221; chebi:18005), C9H7O3, charge -1, SMILES O=C([O-])C(=O)CC1=CC=CC=C1

The same reaction in each source database:
- SABIO-RK: Phenylpyruvate + L-Dopa = L-Phenylalanine + 3-(3,4-Dihydroxyphenyl)pyruvate

Names: dihydroxyphenylalanine transaminase
EC numbers: 2.6.1.49 (dihydroxyphenylalanine transaminase)
Source identifiers: SABIO-RK 12100
MetaNetX MNXR144362
